# Phosphonate and phosphinate metabolism
KEGG reference pathway map00440
Class: Metabolism > Metabolism of other amino acids

Natural products containing carbon-phosphorous bonds, so-called C-P compounds, are derivatives of phosphonate and phosphinate with substitution of alkyl group for hydrogen of phosphorus-hydrogen bonds. C-P compounds have been found in many organisms, but only protists and bacteria, mostly Actinobacteria, have biosynthetic capacity. A common reaction in the biosynthetic pathway is C-P bond forming reaction from phosphoenolpyruvate (PEP) to phosphonopyruvate (PnPy) catalyzed by PEP phosphomutase. 2-Aminoethylphosphonate (AEP) is the most abundant C-P compound in the natural world. AEP derivatives include phosphonoprotein, phosphonoglycan, and phosphonolipid. Other known C-P compounds are bioactive substances used in medicine (antibiotics) and agriculture (herbicide) such as fosfomycin, FR-33289, rhizocticin, and bialaphos.

[Reactions]
* Reaction R00661: Phosphoenolpyruvate <=> 3-Phosphonopyruvate [EC 5.4.2.9]. Catalysed by phosphoenolpyruvate phosphomutase (pepM, K01841); phosphoenolpyruvate phosphomutase / 2-hydroxyethylphosphonate cytidylyltransferase (fom1, K23999).
* 3-Phosphonopyruvate => 2-Amino-3-phosphonopropanoate. Reaction R04051: 3-Phosphonopyruvate + L-Glutamate <=> 2-Amino-3-phosphonopropanoate + 2-Oxoglutarate [EC 2.6.1.-].
* 3-Phosphonopyruvate => Phosphonoacetaldehyde. Reaction R04053: 3-Phosphonopyruvate <=> Phosphonoacetaldehyde + CO2 [EC 4.1.1.82]. Catalysed by phosphonopyruvate decarboxylase (K09459).
* Phosphonoacetaldehyde => Acetaldehyde. Reaction R00747: Phosphonoacetaldehyde + H2O <=> Acetaldehyde + Orthophosphate [EC 3.11.1.1]. Catalysed by phosphonoacetaldehyde hydrolase (phnX, K05306).
* Phosphonoacetaldehyde => Phosphonoacetate. Reaction R04251: Phosphonoacetaldehyde + NAD+ + H2O <=> Phosphonoacetate + NADH + H+ [EC 1.2.1.-]. Catalysed by phosphonoacetaldehyde dehydrogenase (phnY, K00206).
* Phosphonoacetate => Acetate. Reaction R00318: Phosphonoacetate + H2O <=> Acetate + Orthophosphate [EC 3.11.1.2]. Catalysed by phosphonoacetate hydrolase (phnA, K19670).
* Phosphonoacetaldehyde => 2-Hydroxyethylphosphonate. Reaction R08861: Phosphonoacetaldehyde + NADPH + H+ <=> 2-Hydroxyethylphosphonate + NADP+. Catalysed by phosphonoacetaldehyde reductase (fomC, K12901).
* 2-Hydroxyethylphosphonate => Hydroxymethylphosphonate. Reaction R08864: 2-Hydroxyethylphosphonate + Oxygen <=> Hydroxymethylphosphonate + Formate [EC 1.13.11.72]. Catalysed by 2-hydroxyethylphosphonate dioxygenase (phpD, K12905).
* Reaction R08865: Hydroxymethylphosphonate <=> Formylphosphonate. Catalysed by D-3-phosphoglycerate dehydrogenase (phpE, K12906).
* Reaction R08866: Formylphosphonate <=> Phosphonoformate. Catalysed by aldehyde dehydrogenase (phpJ, K12907).
* Phosphonoformate => Phosphonoformyl-CMP. Reaction R08867: Phosphonoformate + CTP <=> Phosphonoformyl-CMP + Diphosphate [EC 2.7.7.93]. Catalysed by phosphonoformate cytidylyltransferase (phpF, K12908).
* Phosphonoformyl-CMP => 1-Carboxyvinyl carboxyphosphonate. Reaction R08887: Phosphonoformyl-CMP + 3-Phospho-D-glycerate <=> 1-Carboxyvinyl carboxyphosphonate + CMP + Orthophosphate.
* 1-Carboxyvinyl carboxyphosphonate => 3-(Hydrohydroxyphosphoryl)pyruvate. Reaction R05165: 1-Carboxyvinyl carboxyphosphonate <=> 3-(Hydrohydroxyphosphoryl)pyruvate + CO2 [EC 2.7.8.23]. Catalysed by carboxyvinyl-carboxyphosphonate phosphorylmutase (phpI, K12909).
* 3-(Hydrohydroxyphosphoryl)pyruvate => 2-Phosphinomethylmalate. Reaction R08870: 3-(Hydrohydroxyphosphoryl)pyruvate + Acetyl-CoA + H2O <=> 2-Phosphinomethylmalate + CoA [EC 2.3.3.18]. Catalysed by 2-phosphinomethylmalate synthase (pmmS, K12910).
* Reaction R11408: 2-Phosphinomethylmalate <=> 3-Phosphinomethylmalate [EC 4.2.1.166]. Catalysed by phosphinomethylmalate isomerase (pmi, K20930).
* Reaction R08888: 3-Phosphinomethylmalate <=> Deamino-alpha-keto-demethylphosphinothricin.
* Reaction R08877: Deamino-alpha-keto-demethylphosphinothricin <=> Demethylphosphinothricin.
* Demethylphosphinothricin => N-Acetyldemethylphosphinothricin. Reaction R08871: Demethylphosphinothricin + Acetyl-CoA <=> N-Acetyldemethylphosphinothricin + CoA [EC 2.3.1.183]. Catalysed by phosphinothricin acetyltransferase (pat, bar, K03823).
* N-Acetyldemethylphosphinothricin => N-Acetyldemethylphosphinothricin tripeptide. Reaction R08872: N-Acetyldemethylphosphinothricin + 2 L-Alanine + 3 ATP + H2O <=> N-Acetyldemethylphosphinothricin tripeptide + 3 AMP + 3 Diphosphate. Catalysed by phosphinothricin tripeptide synthetase PhsA (phsA, K12911); phosphinothricin tripeptide synthetase phsB (phsB, K12912); phosphinothricin tripeptide synthetase PhsC (phsC, K12913).
* N-Acetyldemethylphosphinothricin tripeptide => N-Acetylbialaphos. Reaction R13413: 2 S-Adenosyl-L-methionine + N-Acetyldemethylphosphinothricin tripeptide + Reduced acceptor <=> S-Adenosyl-L-homocysteine + 5'-Deoxyadenosine + L-Methionine + N-Acetylbialaphos + Acceptor [EC 2.1.1.326]. Catalysed by P-methyltransferase (phpK, K12914).
* N-Acetylbialaphos => Bialaphos. Reaction R08876: N-Acetylbialaphos + H2O <=> Bialaphos + Acetate. Catalysed by phosphinothricin tripeptide acetyl hydrolase (dea, K12915).
* Reaction R11481: Bialaphos <=> L-Phosphinothricin.
* L-Phosphinothricin => N-Acetylphosphinothricin. Reaction R08938: Acetyl-CoA + L-Phosphinothricin <=> CoA + N-Acetylphosphinothricin [EC 2.3.1.183]. Catalysed by phosphinothricin acetyltransferase (pat, bar, K03823).
* N-Acetylphosphinothricin => L-Phosphinothricin. Reaction R08874: N-Acetylphosphinothricin + H2O <=> L-Phosphinothricin + Acetate. Catalysed by phosphinothricin tripeptide acetyl hydrolase (dea, K12915).
* N-Acetyldemethylphosphinothricin => N-Acetylphosphinothricin. Reaction R13411: 2 S-Adenosyl-L-methionine + N-Acetyldemethylphosphinothricin + Reduced acceptor <=> S-Adenosyl-L-homocysteine + 5'-Deoxyadenosine + L-Methionine + N-Acetylphosphinothricin + Acceptor [EC 2.1.1.326]. Catalysed by P-methyltransferase (phpK, K12914).
* Hydroxymethylphosphonate => Formate. Reaction R12451: Hydroxymethylphosphonate + Oxygen <=> Formate + Orthophosphate [EC 1.13.11.89]. Catalysed by (hydroxymethyl)phosphonate/2-amino-1-hydroxyethylphosphonate dioxygenase (phnZ1, K05915).
* 2-Hydroxyethylphosphonate => Methylphosphonate. Reaction R10191: 2-Hydroxyethylphosphonate + Oxygen <=> Methylphosphonate + HCO3- [EC 1.13.11.73]. Catalysed by methylphosphonate synthase (mpnS, K18049).
* Methylphosphonate => alpha-D-Ribose 1-methylphosphonate 5-triphosphate. Reaction R10185: ATP + Methylphosphonate <=> alpha-D-Ribose 1-methylphosphonate 5-triphosphate + Adenine [EC 2.7.8.37]. Catalysed by alpha-D-ribose 1-methylphosphonate 5-triphosphate synthase subunit PhnL (phnL, K05780); alpha-D-ribose 1-methylphosphonate 5-triphosphate synthase subunit PhnI (phnI, K06164); alpha-D-ribose 1-methylphosphonate 5-triphosphate synthase subunit PhnH (phnH, K06165); alpha-D-ribose 1-methylphosphonate 5-triphosphate synthase subunit PhnG (phnG, K06166). Genes: E. coli phnL, phnI, phnH, phnG.
* alpha-D-Ribose 1-methylphosphonate 5-triphosphate => alpha-D-Ribose 1-methylphosphonate 5-phosphate. Reaction R10186: alpha-D-Ribose 1-methylphosphonate 5-triphosphate + H2O <=> alpha-D-Ribose 1-methylphosphonate 5-phosphate + Diphosphate [EC 3.6.1.63]. Catalysed by alpha-D-ribose 1-methylphosphonate 5-triphosphate diphosphatase (phnM, K06162). Genes: E. coli phnM.
* alpha-D-Ribose 1-methylphosphonate 5-phosphate => Methane + alpha-D-Ribose 1,2-cyclic phosphate 5-phosphate. Reaction R10204: alpha-D-Ribose 1-methylphosphonate 5-phosphate + S-Adenosyl-L-methionine + Reduced acceptor <=> alpha-D-Ribose 1,2-cyclic phosphate 5-phosphate + Methane + L-Methionine + 5'-Deoxyadenosine + Acceptor [EC 4.7.1.1]. Catalysed by alpha-D-ribose 1-methylphosphonate 5-phosphate C-P lyase (phnJ, K06163). Genes: E. coli phnJ.
* alpha-D-Ribose 1,2-cyclic phosphate 5-phosphate => D-Ribose 1,5-bisphosphate. Reaction R10205: alpha-D-Ribose 1,2-cyclic phosphate 5-phosphate + H2O <=> D-Ribose 1,5-bisphosphate [EC 3.1.4.55]. Catalysed by phosphoribosyl 1,2-cyclic phosphate phosphodiesterase (phnP, K06167). Genes: E. coli phnP.
* alpha-D-Ribose 1,2-cyclic phosphate 5-phosphate => D-Ribose 2,5-bisphosphate. Reaction R10972: alpha-D-Ribose 1,2-cyclic phosphate 5-phosphate + H2O <=> D-Ribose 2,5-bisphosphate [EC 3.1.4.57]. Catalysed by phosphoribosyl 1,2-cyclic phosphate 1,2-diphosphodiesterase (phnPP, K20859).
* D-Ribose 2,5-bisphosphate => D-Ribose 5-phosphate. Reaction R10973: D-Ribose 2,5-bisphosphate + H2O <=> D-Ribose 5-phosphate + Orthophosphate [EC 3.1.4.57]. Catalysed by phosphoribosyl 1,2-cyclic phosphate 1,2-diphosphodiesterase (phnPP, K20859).
* Methylphosphonate => Hydroxymethylphosphonate. Reaction R12452: Methylphosphonate + 2-Oxoglutarate + Oxygen <=> Hydroxymethylphosphonate + Succinate + CO2 [EC 1.14.11.71]. Catalysed by methylphosphonate hydroxylase (phnY, K23996).
* Phosphonoacetaldehyde => 2-Hydroxyethylphosphonate. Reaction R09478: 2-Hydroxyethylphosphonate + NAD+ <=> Phosphonoacetaldehyde + NADH + H+ [EC 1.1.1.309]. Catalysed by phosphonoacetaldehyde reductase (phpC, K12904).
* 3-Phosphonopyruvate => Pyruvate. Reaction R08200: 3-Phosphonopyruvate + H2O <=> Pyruvate + Orthophosphate [EC 3.11.1.3]. Catalysed by phosphonopyruvate hydrolase (pphA, K19669).
* 3-Phosphonopyruvate => (R)-2-(Phosphonomethyl)malate. Reaction R11708: Acetyl-CoA + H2O + 3-Phosphonopyruvate <=> (R)-2-(Phosphonomethyl)malate + CoA [EC 2.3.3.19]. Catalysed by 2-phosphonomethylmalate synthase (frbC, K21934).
* Reaction R08881: (R)-2-(Phosphonomethyl)malate <=> 2-Oxo-4-phosphonobutanoate.
* Reaction R08882: 2-Oxo-4-phosphonobutanoate <=> FR 900098.
* 2-Aminoethylphosphonate => Phosphonoacetaldehyde. Reaction R04152: 2-Aminoethylphosphonate + Pyruvate <=> Phosphonoacetaldehyde + L-Alanine [EC 2.6.1.37]. Catalysed by 2-aminoethylphosphonate-pyruvate transaminase (phnW, K03430).
* 2-Aminoethylphosphonate => CMP-2-aminoethylphosphonate. Reaction R04247: CTP + 2-Aminoethylphosphonate <=> Diphosphate + CMP-2-aminoethylphosphonate [EC 2.7.7.107, 2.7.7.14]. Catalysed by ethanolamine-phosphate cytidylyltransferase (PCYT2, K00967); (2-aminoethyl)phosphonate cytidylyltransferase (pntC, K25574). Genes: human PCYT2; budding yeast ECT1; Arabidopsis PECT1.
* CMP-2-aminoethylphosphonate => Diacylglyceryl-2-aminoethylphosphonate. Reaction R04920: CMP-2-aminoethylphosphonate + 1,2-Diacyl-sn-glycerol <=> CMP + Diacylglyceryl-2-aminoethylphosphonate [EC 2.7.8.1]. Catalysed by ethanolaminephosphotransferase (EPT1, K00993); choline/ethanolamine phosphotransferase (CEPT1, K13644). Genes: human SELENOI, CEPT1; budding yeast EPT1; Arabidopsis AAPT1, AAPT2.
* Reaction R04923: Diacylglyceryl-2-aminoethylphosphonate <=> Diacylglyceryl-N-trimethyl-2-aminoethylphosphonate.
* CMP-2-aminoethylphosphonate => Ceramide 2-aminoethylphosphonate. Reaction R04921: CMP-2-aminoethylphosphonate + N-Acylsphingosine <=> Ceramide 2-aminoethylphosphonate + CMP [EC 2.7.8.-].
* Reaction R04250: 2-Aminoethylphosphonate <=> N-Monomethyl-2-aminoethylphosphonate.
* Reaction R04925: N-Monomethyl-2-aminoethylphosphonate <=> N-Dimethyl-2-aminoethylphosphonate.
* N-Dimethyl-2-aminoethylphosphonate => N-Trimethyl-2-aminoethylphosphonate. Reaction R02592: N-Dimethyl-2-aminoethylphosphonate + Activated methyl group <=> N-Trimethyl-2-aminoethylphosphonate.
* N-Trimethyl-2-aminoethylphosphonate => CMP-N-trimethyl-2-aminoethylphosphonate. Reaction R02590: CTP + N-Trimethyl-2-aminoethylphosphonate <=> Diphosphate + CMP-N-trimethyl-2-aminoethylphosphonate [EC 2.7.7.15]. Catalysed by choline-phosphate cytidylyltransferase (PCYT1, K00968). Genes: human PCYT1A, PCYT1B; budding yeast PCT1; Arabidopsis CCT1, CCT2.
* CMP-N-trimethyl-2-aminoethylphosphonate => Diacylglyceryl-N-trimethyl-2-aminoethylphosphonate. Reaction R04922: CMP-N-trimethyl-2-aminoethylphosphonate + 1,2-Diacyl-sn-glycerol <=> CMP + Diacylglyceryl-N-trimethyl-2-aminoethylphosphonate [EC 2.7.8.2]. Catalysed by diacylglycerol cholinephosphotransferase (CHPT1, CPT1, K00994); choline/ethanolamine phosphotransferase (CEPT1, K13644). Genes: human CHPT1, CEPT1; budding yeast CPT1.
* N-Monomethyl-2-aminoethylphosphonate => Phosphonoacetaldehyde. Reaction R13384: N-Monomethyl-2-aminoethylphosphonate + Oxygen + H2O <=> Phosphonoacetaldehyde + Methylamine + Hydrogen peroxide [EC 1.5.3.27]. Catalysed by 2-(methylaminoethyl)phosphonate oxidase (pbfD, K27877).
* N-Monomethyl-2-aminoethylphosphonate => Phosphonoacetaldehyde. Reaction R13438: N-Monomethyl-2-aminoethylphosphonate + Acceptor + H2O <=> Phosphonoacetaldehyde + Methylamine + Reduced acceptor [EC 1.5.99.16]. Catalysed by 2-(methylaminoethyl)phosphonate dehydrogenase (acceptor) (pbfC, K28018).
* Reaction R04252: 2-Aminoethylphosphonate <=> Ciliatocholate.
* 2-Aminoethylphosphonate => (2-Amino-1-hydroxyethyl)phosphonate. Reaction R10724: 2-Aminoethylphosphonate + 2-Oxoglutarate + Oxygen <=> (2-Amino-1-hydroxyethyl)phosphonate + Succinate + CO2 [EC 1.14.11.46]. Catalysed by 2-aminoethylphosphonate dioxygenase (phnY, K21195).
* Reaction R04924: (2-Amino-1-hydroxyethyl)phosphonate <=> Lipophosphonoglycan.
* (2-Amino-1-hydroxyethyl)phosphonate => Glycine. Reaction R10722: (2-Amino-1-hydroxyethyl)phosphonate + Oxygen <=> Glycine + Orthophosphate [EC 1.13.11.78]. Catalysed by (hydroxymethyl)phosphonate/2-amino-1-hydroxyethylphosphonate dioxygenase (phnZ1, K05915); 2-amino-1-hydroxyethylphosphonate dioxygenase (glycine-forming) (phnZ, K21196).
* 2-Aminoethylphosphonate => 2-Acetamidoethylphosphonate. Reaction R11479: Acetyl-CoA + 2-Aminoethylphosphonate <=> 2-Acetamidoethylphosphonate + CoA [EC 2.3.1.280]. Catalysed by (aminoalkyl)phosphonate N-acetyltransferase / [protein]-L-lysine N-acetyltransferase (phnO, K09994). Genes: E. coli phnO.
* Reaction R11480: 2-Acetamidoethylphosphonate <=> N-Ethylacetamide.
* (1R)-(2-Amino-1-hydroxyethyl)phosphonate => Phosphonoacetaldehyde. Reaction R13195: (1R)-(2-Amino-1-hydroxyethyl)phosphonate <=> Phosphonoacetaldehyde + Ammonia [EC 4.3.1.33]. Catalysed by (R)-1-hydroxy-2-aminoethylphosphonate ammonia-lyase (pbfA, K26913).
* 2-Aminoethylphosphonate => Phosphonoacetaldehyde. Reaction R13389: 2-Aminoethylphosphonate + Oxygen + H2O <=> Phosphonoacetaldehyde + Ammonia + Hydrogen peroxide [EC 1.5.3.27]. Catalysed by 2-(methylaminoethyl)phosphonate oxidase (pbfD, K27877).
* Reaction R08883: Phosphonoacetaldehyde <=> Rhizocticin B.
* Reaction R08884: Phosphonoacetaldehyde <=> Rhizocticin A.
* Reaction R08885: Phosphonoacetaldehyde <=> Rhizocticin C.
* Reaction R08886: Phosphonoacetaldehyde <=> Rhizocticin D.
* Reaction R13702: (1S)-(2-Amino-1-hydroxyethyl)phosphonate <=> (1R)-(2-Amino-1-hydroxyethyl)phosphonate [EC 5.1.2.8]. Catalysed by 2-amino-1-hydroxyethylphosphonate racemase (pbfF, K29288).

[Other compounds on the map]
* Rhizocticin B (C17940)
* Rhizocticin A (C17944)
* Rhizocticin C (C17960)
* Rhizocticin D (C17961)
* (1S)-(2-Amino-1-hydroxyethyl)phosphonate (C23174)

[Related pathways]
* Glycolysis / Gluconeogenesis (map00010)
* Pentose phosphate pathway (map00030)
* Glycine, serine and threonine metabolism (map00260)

[Cross-references]
* GO: 0019634

[References]
* Metcalf WW and van der Donk WA. Biosynthesis of phosphonic and phosphinic acid natural products. Annu Rev Biochem 78:65-94 (2009) doi:10.1146/annurev.biochem.78.091707.100215
* Xiao Y et al. Syntheses of the P-methylase substrates of the bialaphos biosynthetic pathway. Org Lett 10:5521-4 (2008) doi:10.1021/ol802269x
* van der Donk WA. Rings, radicals, and regeneration: the early years of a bioorganic laboratory. J Org Chem 71:9561-71 (2006) doi:10.1021/jo0614240
* Blodgett JA et al. Molecular cloning, sequence analysis, and heterologous expression of the phosphinothricin tripeptide biosynthetic gene cluster from Streptomyces viridochromogenes DSM 40736. Antimicrob Agents Chemother 49:230-40 (2005) doi:10.1128/AAC.49.1.230-240.2005
* Schwartz D et al. Biosynthetic gene cluster of the herbicide phosphinothricin tripeptide from Streptomyces viridochromogenes Tu494. Appl Environ Microbiol 70:7093-102 (2004) doi:10.1128/AEM.70.12.7093-7102.2004
* PubMed ids linked to this entry: 15574905, 15616300, 17168571, 19053721, 19489722
